BRCA1-RAD51 complex

Organism: Homo sapiens

Subunits:
Breast cancer type 1 susceptibility protein (BRCA1, UniProt P38398), EC 6.3.2.-. E3 ubiquitin-protein ligase that specifically mediates the formation of 'Lys-6'-linked polyubiquitin chains and plays a central role in DNA repair by facilitating cellular responses to DNA damage. It is unclear whether it also mediates the formation of other types of polyubiquitin chains. The E3 ubiquitin-protein ligase activity is required for its tumor suppressor function. The BRCA1-BARD1 heterodimer coordinates a diverse range of cellular pathways such as DNA damage repair, ubiquitination and transcriptional regulation to maintain genomic stability. Regulates centrosomal microtubule nucleation. Required for normal cell cycle progression from G2 to mitosis. Required for appropriate cell cycle arrests after ionizing irradiation in both the S-phase and the G2 phase of the cell cycle. Involved in transcriptional regulation of P21 in response to DNA damage. Required for FANCD2 targeting to sites of DNA damage. May function as a transcriptional regulator. Inhibits lipid synthesis by binding to inactive phosphorylated ACACA and preventing its dephosphorylation. Contributes to homologous recombination repair (HRR) via its direct interaction with PALB2, fine-tunes recombinational repair partly through its modulatory role in the PALB2-dependent loading of BRCA2-RAD51 repair machinery at DNA breaks. Component of the BRCA1-RBBP8 complex which regulates CHEK1 activation and controls cell cycle G2/M checkpoints on DNA damage via BRCA1-mediated ubiquitination of RBBP8.
DNA repair protein RAD51 homolog 1 (RAD51, UniProt Q06609). Participates in a common DNA damage response pathway associated with the activation of homologous recombination and double-strand break repair. Binds to single and double-stranded DNA and exhibits DNA-dependent ATPase activity. Underwinds duplex DNA and forms helical nucleoprotein filaments. Part of a PALB2-scaffolded HR complex containing BRCA2 and RAD51C and which is thought to play a role in DNA repair by HR. Plays a role in regulating mitochondrial DNA copy number under conditions of oxidative stress in the presence of RAD51C and XRCC3.